Organism: Homo sapiens
Source: TRRUST v2
Content: regulatory links found by sentence-based text mining and checked by hand

Repressed targets (1):
- AR (androgen receptor): PMID 17079484

Transcription factor: NCOA2 (nuclear receptor coactivator 2)
